UMP biosynthesis via salvage pathway in Neisseria meningitidis serogroup C (strain 053442)

Class: Pyrimidine metabolism

Sub-pathway: UMP from uracil
Step 1 of 1: Uracil phosphoribosyltransferase, gene upp (NMCC_0738), UniProt A9M3K6, EC 2.4.2.9
  UMP + diphosphate = 5-phospho-alpha-D-ribose 1-diphosphate + uracil [RHEA:13017]
  Cofactors: Mg(2+)
  Regulation: Allosterically activated by GTP.
  Function: Catalyzes the conversion of uracil and 5-phospho-alpha-D-ribose 1-diphosphate (PRPP) to UMP and diphosphate.
  Evidence for the pathway: by sequence model
